Organism: Homo sapiens
Source: HPA subcellular, main location

Members (3):
1. CNTRL, CNTROB, FAM161A

Category: Basal body;Centrosome;Flagellar centriole